purine nucleotides de novo biosynthesis I

Organism: Mycoplasma genitalium G37
Source: MgenCyc 16.0

Identifier: DENOVOPURINE2_PWY
Pathway class: Pathway
